Operon: Glycine Cleavage System Inactivation II (SMP0002219, PW002287)

Organism: Escherichia coli
Category: Protein

Summary:
The glycine cleavage system is a polycistronic operon consisting of gcvT, gcvH, and gcvP. This operon irs regulated positively by CRP-cAMP DNA-binding transcriptional dual regulator binding to -145.5 or -313.15, Lrp (Lrp transcriptional dual regulator) binding to -161 or GcvA (GcvA DNA-binding transcriptional dual regulator) binding to -226 or -258 It regulates negatively through GcvA (GcvA DNA-binding transcriptional dual regulator) binding to -44, -66, -226 or -258, or PurR-Hypoxanthine DNA-binding transcriptional repressor binding to 7.5

Steps:
1. Glycine cleavage system transcriptional activator (gcvA) + Glycine => Glycine cleavage system transcriptional activator (gcvA)

Proteins:
Glycine cleavage system transcriptional activator (gcvA, P0A9F6)

Metabolites:
Glycine